Coenzyme A biosynthesis in Oryza sativa subsp. japonica (Rice)

Class: Cofactor biosynthesis

Sub-pathway: CoA from (R)-pantothenate
Step 1 of 5: Pantothenate kinase 1, gene Os06g0207000, UniProt Q69TF4, EC 2.7.1.33
  (R)-pantothenate + ATP = (R)-4'-phosphopantothenate + ADP + H(+) [RHEA:16373]
  Regulation: Regulated by feedback inhibition by malonyl-CoA.
  Function: Catalyzes the phosphorylation of pantothenate the first step in CoA biosynthesis. May play a role in the physiological regulation of the intracellular CoA concentration (By similarity).
Step 1 of 5: Pantothenate kinase 2, gene Os09g0533100, UniProt Q0J035, EC 2.7.1.33, 3.1.3.-
  (R)-pantothenate + ATP => (R)-4'-phosphopantothenate + ADP + H(+) [RHEA:16373]
  (R)-4'-phosphopantothenate + H2O => (R)-pantothenate + phosphate [RHEA:68332]
  (R)-4'-phosphopantetheine + H2O => (R)-pantetheine + phosphate [RHEA:68328]
  (R)-4'-phosphopantetheine sulfonate + H2O => (R)-pantetheine sulfonate + phosphate [RHEA:68336]
  Cofactors: Mn(2+), Ni(2+)
  Evidence for the pathway: by similarity
Step 2 of 5: Phosphopantothenate--cysteine ligase 1, gene Os02g0575200, UniProt Q69S81, EC 6.3.2.5
  (R)-4'-phosphopantothenate + L-cysteine + CTP = N-[(R)-4-phosphopantothenoyl]-L-cysteine + CMP + diphosphate + H(+) [RHEA:19397]
Step 2 of 5: Phosphopantothenate--cysteine ligase 2, gene Os08g0176100, UniProt Q0J7N5, EC 6.3.2.5
  (R)-4'-phosphopantothenate + L-cysteine + CTP = N-[(R)-4-phosphopantothenoyl]-L-cysteine + CMP + diphosphate + H(+) [RHEA:19397]
Step 3 of 5: Phosphopantothenoylcysteine decarboxylase, gene HAL3 (Os06g0199500), UniProt Q69K55, EC 4.1.1.36
  N-[(R)-4-phosphopantothenoyl]-L-cysteine + H(+) => (R)-4'-phosphopantetheine + CO2 [RHEA:16793] PMID:19543273
  Cofactors: FMN
  Location: Nucleus
  Function: Catalyzes the decarboxylation of 4'-phosphopantothenoylcysteine to 4'-phosphopantetheine, a key step in coenzyme A biosynthesis (PubMed:19232050, PubMed:19543273). Involved in salt and osmotic tolerance, and light-regulated plant growth (PubMed:19543273). Trimerization of HAL3 recruits and activates the E3 ubiquitin-protein ligase HIP1, which leads to the degradation of cell cycle suppressors, resulting in enhancement of cell division and plant growth (PubMed:19543273). HAL3 function in cell division seems to be independent from its PPC decarboxylase activity (PubMed:19543273). Acts as a positive regulator of flowering by binding to HD1 in the dark (PubMed:26537047).
  Evidence for the pathway: curator inference
Step 4 of 5: Phosphopantetheine adenylyltransferase 2, gene Os02g0134000, UniProt B9F2L1, EC 2.7.7.3
  (R)-4'-phosphopantetheine + ATP + H(+) = 3'-dephospho-CoA + diphosphate [RHEA:19801]
  Regulation: Inhibited by CoA.
Step 4 of 5: Phosphopantetheine adenylyltransferase 1, gene Os07g0179400, UniProt Q6ZLC4, EC 2.7.7.3
  (R)-4'-phosphopantetheine + ATP + H(+) = 3'-dephospho-CoA + diphosphate [RHEA:19801]
  Regulation: Inhibited by CoA.
Step 5 of 5: Dephospho-CoA kinase, gene Os01g0360600, UniProt Q94DR2, EC 2.7.1.24
  3'-dephospho-CoA + ATP = ADP + CoA + H(+) [RHEA:18245]
